MNXR149605: (3R)-3-isopropenyl-6-oxoheptanoate:CoA ligase (AMP-forming)

Reaction: diphosphate (MNXM11) + (3R)-3-isopropenyl-6-oxoheptanoyl-CoA (MNXM728154) + AMP (MNXM728294) = 4 H(+) (MNXM1) + (3R)-3-isopropenyl-6-oxoheptanoate (MNXM3124) + ATP (MNXM3) + CoA (MNXM727276)
Mass and charge balanced.
Compounds:
- diphosphate (MNXM11; chebi:33019), HO7P2, charge -3, SMILES [H]OP(=O)([O-])OP(=O)([O-])[O-]
- (3R)-3-isopropenyl-6-oxoheptanoyl-CoA (MNXM728154; chebi:29004), C31H50N7O18P3S, charge 0, SMILES C=C(C)[C@H](CCC(C)=O)CC(=O)SCCNC(=O)CCNC(=O)[C@H](O)C(C)(C)COP(=O)(O)OP(=O)(O)OC[C@H]1O[C@@H](N2C=NC3=C2N=CN=C3N)[C@H](O)[C@@H]1OP(=O)(O)O
- AMP (MNXM728294; chebi:456215), C10H12N5O7P, charge -2, SMILES NC1=NC=NC2=C1N=CN2[C@@H]1O[C@H](COP(=O)([O-])[O-])[C@@H](O)[C@H]1O
- H(+) (MNXM1; mnx:PROTON), H, charge 1, SMILES [H+]
- (3R)-3-isopropenyl-6-oxoheptanoate (MNXM3124; chebi:29001), C10H15O3, charge -1, SMILES C=C(C)[C@H](CCC(C)=O)CC(=O)[O-]
- ATP (MNXM3; chebi:30616), C10H12N5O13P3, charge -4, SMILES NC1=NC=NC2=C1N=CN2[C@@H]1O[C@H](COP(=O)([O-])OP(=O)([O-])OP(=O)([O-])[O-])[C@@H](O)[C@H]1O
- CoA (MNXM727276; chebi:57287), C21H32N7O16P3S, charge -4, SMILES CC(C)(COP(=O)([O-])OP(=O)([O-])OC[C@H]1O[C@@H](N2C=NC3=C2N=CN=C3N)[C@H](O)[C@@H]1OP(=O)([O-])[O-])[C@@H](O)C(=O)NCCC(=O)NCCS
EC numbers: 6.2.1.-

The same reaction in each source database:
- ModelSEED rxn04373 ((3R)-3-isopropenyl-6-oxoheptanoate:CoA ligase (AMP-forming); R06515): ATP + CoA + (3R)-3-Isopropenyl-6-oxoheptanoate = PPi + AMP + H+ + (3R)-3-Isopropenyl-6-oxoheptanoyl-CoA
